MTHFD1 (Homo sapiens): relations recorded in PathBank
Pathway Commons derived these pairs by rule from the database's reactions. Any PMIDs belong to those reactions, and may not test the pair.

MTHFD1 catalyses a step that follows the step catalysed by ATIC [PMID 1881876, 2786332, 9378707, 11948179, 14966129]; CYP19A1 [PMID 1881876, 2171939, 3053686, 3871768, 4370479, 8076586]; GART [PMID 1881876, 12450384].
MTHFD1 catalyses a step that precedes the step catalysed by ATIC [PMID 1881876, 2786332, 9378707, 11948179, 14966129]; CA1; CNDP1; FAH; FBP1; GART [PMID 1881876, 12450384]; HAGH; ITPA; UGDH.